Caption: Schematic presentation of the conventional (a) and pentose phosphate pathway-centric (b) views of glucose metabolism. Abbreviations: G1P—glucose 1 phosphate, G6P—glucose 6 phosphate, PPP—pentose phosphate pathway, TCA—tricarboxylic acid cycle, NOX—NADPH oxidase, NOS—nitric oxide synthase.
Paper: Glucose as a Major Antioxidant: When, What for and Why It Fails?. Andriy Cherkas, et al. Antioxidants (Basel). 2020 Feb;9(2):140. PMC7070274, F1
Pathway figure: Schematic presentation of the conventional (a) and pentose phosphate pathway-centric (b) views of glucose metabolism
